SynGO synapse annotation of Shank2
Organism: Rattus norvegicus
Type: Gene Ontology causal activity model
Rationale: Fig. 1, in young neurons, overexpressed ProSAP1/Shank2 and ProSAP2/Shank3 increase synapse density, while knockdown by RNAi of ProSAP1/Shank2 and ProSAP2/Shank3 causes a reduction of synapse density. Literal: "When neurons were transfected at DIV 6 and examined at DIV 9 GFP-tagged ProSAP1/Shank2 and ProSAP2/Shank3 efficiently colocalize with the synaptic markers Bassoon and Homer (Figure 1A), while GFP-tagged Shank1 exhibited a limited synaptic localization (Figure 1A). An analysis of synaptic density/unit length of dendrite revealed that GFPtagged ProSAP1/Shank2 and ProSAP2/Shank3 overexpression caused a significant increase in the number of synapses, while GFP-Shank1 overexpression had little effect (Figure 1B). Consistent with a role of these PSD proteins in synapse formation, knockdown of ProSAP/Shank proteins causes a significant reduction in synapse density (Figure 1B; ...)." 23/11/2017 Pim - Shank's is a is a multidomain protein localized to the PSD that is regarded at a scaffold/structural organized of the PSD. - This paper shows that: 1] Shank2 and Shank2 influence synapse formation (Fig.1) 2] Shank2 and Shank2 bind Zn2+. The effect on synapse formation of Shank2 and Shank2 is abolished with overexpression of Zn2+ insensitive mutants (Fig.2). 3] Removal of Zn2+ from neurons caused translocation of Shank2 and Shank2 from PSD to the cytosol. This resulted an increase of the number of synapses that lacked a PSD (Fig.3). 4] Zn2+ depletion causes complete loss of Homer1 (marker protein of PSD) from a subset of synapses (Fig.4).. Experimental description: Cultured hippocampal neurons from rat were used. Literal form M&M: "Hippocampal culture from rat brain The preparation of hippocampal cultures was performed essentially as described by Goslin and Banker (1991), with some modifications as detailed in Dresbach et al (2003). Cell culture experiments of hippocampal primary neurons from rat (embryonic day 18; E18) were performed as described previously (Seidenbecher et al, 1998; Dieterich et al, 2008)." ProSAP/Shank expression constructs were from rat (communication form authors)
Gene products: Shank2

Annotated activities:
1. activity of Shank2 [RNAi, cell-based assay, confocal microscopy, electron microscopy, over expression analysis: PMID 21217644]
   part of: regulation of postsynapse organization (occurs in glutamatergic synapse (part of hippocampal formation)) [PMID 21217644]